Caption: Endoplasmic reticulum (ER) cholesterol homeostatic machinery. Membrane-bound sterol regulatory element-binding protein (SREBP) precursors are retained in the ER through a tight association with the SREBP escort protein SCAP and the ER-resident protein INSIG. When ER cholesterol levels fall below a critical threshold level, SCAP dissociates from INSIG and mediates the COPII-dependent transport of SREBP precursor to the Golgi. Mature SREBP transcription factors are released by Golgi-resident proteases, and subsequently translocate to the nucleus where they activate genes involved in cholesterol uptake and de novo cholesterol synthesis. Excess-free cholesterol is stored in lipid droplets (LD) as acyl-CoA:cholesterol acyltransferase (ACAT)-generated cholesteryl esters. Negative SREBP feedback control and ACAT activity are both impaired in cells with reduced NPC1 and NPC2 function as well as following treatment with U18666A, a drug that phenocopies NPC by a direct interaction with the sterol-binding domain in NPC1. Ectopic RIDα expression is sufficient to restore ACAT activity, but not sterol regulation of SREBP, associated with reduced NPC1 function and U18666A treatment.
Paper: Adenovirus Reveals New Pathway for Cholesterol Egress from the Endolysosomal System. Cathleen Carlin, et al. Int J Mol Sci. 2020 Aug;21(16):5808. PMC7460884, Figure 2
Pathway figure: Endoplasmic reticulum (ER) cholesterol homeostatic machinery
